# small nucleolar RNA SNOR135
KEGG ortholog K28291
Symbol: SNOR135

Functional classification:
KEGG Orthology (KO) > Brite Hierarchies > Protein families: genetic information processing > Ribosome biogenesis
KEGG Orthology (KO) > Brite Hierarchies > RNA family > Non-coding RNAs
Ribosome biogenesis > Related small nucleolar RNAs > Box H/ACA snoRNAs > SnoRNAs act as guides for pseudouridynation
Non-coding RNAs > Small nucleolar RNA

Genes in model organisms:
Arabidopsis thaliana (thale cress): AT2G09700, AT2G09705

References:
Chen HM and Wu SH. Mining small RNA sequencing data: a new approach to identify small nucleolar RNAs in Arabidopsis. Nucleic Acids Res 37:e69 (2009) PMID:19357091
